Reaction: 3-Indolepropionyl-CoA + Ferricenium hexafluorophosphate <-> Indoleacryloyl-CoA + Ferrocene + Hexafluorophosphate (SABIO-RK)

Homo sapiens: medium-chain-acyl-CoA dehydrogenase (EC 1.3.8.7), ACADM (P11310). Source: Recombinant Human Liver Medium-Chain Acyl-CoA Dehydrogenase: Purification, Charaterization, and Mechanism of Interactions with Functionally Diverse C8-CoA Molecules (PMID 7578106).
  3-Indolepropionyl-CoA + Ferricenium hexafluorophosphate => Indoleacryloyl-CoA + Ferrocene + Hexafluorophosphate; tissue liver; recombinant; pH 7.6, 25 °C; Km(Ferricenium hexafluorophosphate) 9.94e-06 M, kcat 3.4 ± 0.03 s^-1, concentration(Ferricenium hexafluorophosphate) 0.00025 to 0.00035 M, Km(3-Indolepropionyl-CoA) 8.7e-06 ± 2.7e-06 M